# Eyes absent homolog 4 (gene EYA4, UniProt O95677, HMDBP08723, locus 6q23)

Organism: Homo sapiens
EC: 3.1.3.48
Location: Nucleus; Cytoplasm
General function: Involved in catalytic activity
Specific function: Tyrosine phosphatase that specifically dephosphorylates 'Tyr-142' of histone H2AX (H2AXY142ph). 'Tyr-142' phosphorylation of histone H2AX plays a central role in DNA repair and acts as a mark that distinguishes between apoptotic and repair responses to genotoxic stress. Promotes efficient DNA repair by dephosphorylating H2AX, promoting the recruitment of DNA repair complexes containing MDC1. Its function as histone phosphatase probably explains its role in transcription regulation during organogenesis. May be involved in development of the eye (By similarity).
Domains: Hydrolase (PF00702)

## Reactions
Protein tyrosine phosphate + Water = protein tyrosine + Phosphate (experimental data)

## Associated metabolites
Magnesium; Water; Phosphate

## Gene Ontology
Biological process: chromatin modification; anatomical structure morphogenesis; middle ear morphogenesis; DNA repair; peptidyl-tyrosine dephosphorylation; regulation of transcription, DNA-dependent; visual perception; transcription, DNA-dependent; sensory perception of sound
Cellular component: nucleus; cytoplasm
Function: catalytic activity
Molecular function: metal ion binding; protein tyrosine phosphatase activity
Process: multicellular organismal process; multicellular organismal development; metabolic process

## References
PMID 14574404, PMID 15489334, PMID 18669648, PMID 19690332, PMID 18691976, PMID 19413330, PMID 16964243, PMID 16959974, PMID 9887327, PMID 11159937, PMID 15735644